OptFlux repository model iYali4: Fatty acid desaturation
Organism: Yarrowia lipolytica CLIB122
2 reactions and 1 gene.

reaction | equation | compartment | EC | gene rule | PMID
palmitoyl-CoA desaturase (n-C16:0CoA - n-C16:1CoA), ER membrane | H+_p+1 + palmitoyl-CoA_C37H66N7O17P3S + oxygen_O2 + NADH_C21H29N7O14P2 → palmitoleoyl-CoA_C37H64N7O17P3S + 2 H2O_H2O + NAD_C21H27N7O14P2 | endoplasmic reticulum membrane | 1.14.19.1 | YALI0C05951g | -
stearoyl-CoA desaturase (n-C18:0CoA - n-C18:1CoA), ER membrane | H+_p+1 + stearoyl-CoA_C39H70N7O17P3S + oxygen_O2 + NADH_C21H29N7O14P2 → oleoyl-CoA_C39H68N7O17P3S + 2 H2O_H2O + NAD_C21H27N7O14P2 | endoplasmic reticulum membrane | 1.14.19.1 | YALI0C05951g | -